A KEGG ortholog group

[Pathways]
Phosphotransferase system (PTS) (map02060)

[Functional classification]
KEGG Orthology (KO) > Brite Hierarchies > Protein families: signaling and cellular processes > Transporters
Enzymes > 2. Transferases > 2.7  Transferring phosphorus-containing groups > 2.7.3  Phosphotransferases with a nitrogenous group as acceptor > 2.7.3.9  phosphoenolpyruvate---protein phosphotransferase
Transporters > Phosphotransferase system (PTS) > Enzyme I and HPr > Enzyme I

Name of this ortholog: phosphoenolpyruvate-protein phosphotransferase (PTS system enzyme I)
KEGG ortholog K08483
Symbol: ptsI
EC: 2.7.3.9

[Genes in model organisms]
Escherichia coli K-12 MG1655: ptsI
Bacillus subtilis subsp. subtilis 168: ptsI

[Cross-references]
COG: COG1080
GO: 0008965
TC: 8.A.7.1

[References]
De Reuse H and Danchin A. The ptsH, ptsI, and crr genes of the Escherichia coli phosphoenolpyruvate-dependent phosphotransferase system: a complex operon with several modes of transcription. J Bacteriol 170:3827-37 (1988) PMID:2457575
